Subunit: NOTUM
Organism: Homo sapiens

Complexes listed under this subunit:
1. NOTUM x2 [PDB; PDB:4uyw, PDB:4wbh, PDB:4uz6, PDB:6zyf, PDB:4uyu, PDB:4uz7, PDB:4uzl, PDB:4uyz]